Reaction: NADH (MNXM10) + D-ribose (MNXM1108051) + H(+) (MNXM1) = ribitol (MNXM1820) + NAD(+) (MNXM8)
Mass and charge balanced.
Compounds:
- NADH (MNXM10; chebi:57945), C21H27N7O14P2, charge -2, SMILES NC(=O)C1=CN([C@@H]2O[C@H](COP(=O)([O-])OP(=O)([O-])OC[C@H]3O[C@@H](N4C=NC5=C4N=CN=C5N)[C@H](O)[C@@H]3O)[C@@H](O)[C@H]2O)C=CC1
- D-ribose (MNXM1108051; chebi:47013), C5H10O5, charge 0, SMILES OC[C@H]1OC(O)[C@H](O)[C@@H]1O
- H(+) (MNXM1; mnx:PROTON), H, charge 1, SMILES [H+]
- ribitol (MNXM1820; chebi:15963), C5H12O5, charge 0, SMILES OC[C@@H](O)[C@@H](O)[C@@H](O)CO
- NAD(+) (MNXM8; chebi:57540), C21H26N7O14P2, charge -1, SMILES NC(=O)C1=CC=C[N+]([C@@H]2O[C@H](COP(=O)([O-])OP(=O)([O-])OC[C@H]3O[C@@H](N4C=NC5=C4N=CN=C5N)[C@H](O)[C@@H]3O)[C@@H](O)[C@H]2O)=C1

The same reaction in each source database:
- BiGG: Nicotinamide adenine dinucleotide + Ribitol = H+ + Nicotinamide adenine dinucleotide - reduced + D-Ribose
- SABIO-RK: NADH + H+ + D-Ribose = NAD+ + Ribitol
- VMH: h + Nicotinamide adenine dinucleotide - reduced + D-ribose => Nicotinamide adenine dinucleotide + D-ribitol

Names: Ribitol:NAD+ 2-oxidoreductase Pentose and glucuronate interconversions; aldose reductase; ribitol 2-dehydrogenase
EC numbers: 1.1.1.21 (aldose reductase); 1.1.1.56 (ribitol 2-dehydrogenase)
Source identifiers: BiGG r0796, SABIO-RK 7791, VMH r0796
MetaNetX MNXR146806
